MNXR160318: Omega-6 desaturase (18:2(9Z,12Z)/16:1(9Z)) (PC sn-1)

Reaction: Phosphatidylcholine(18:1(9Z)/16:1(9Z)) + 2 NADH + 2 Ferricytochrome b5 + O2 = Phosphatidylcholine(18:2(9Z,12Z)/16:1(9Z)) + 2 Ferrocytochrome b5 + 2 NAD(+) + 2 H2O
Not balanced or not checked.
Compounds:
- Phosphatidylcholine(18:1(9Z)/16:1(9Z)) (MNXM1093764; biggM:pc1819Z1619Z)
- NADH (MNXM10; chebi:57945), C21H27N7O14P2, charge -2, SMILES NC(=O)C1=CN([C@@H]2O[C@H](COP(=O)([O-])OP(=O)([O-])OC[C@H]3O[C@@H](N4C=NC5=C4N=CN=C5N)[C@H](O)[C@@H]3O)[C@@H](O)[C@H]2O)C=CC1
- Ferricytochrome b5 (MNXM726596; biggM:ficytb5)
- O2 (MNXM735438; chebi:15379), O2, charge 0, SMILES O=O
- Phosphatidylcholine(18:2(9Z,12Z)/16:1(9Z)) (MNXM1093780; biggM:pc182n61619Z)
- Ferrocytochrome b5 (MNXM726614; biggM:focytb5)
- NAD(+) (MNXM8; chebi:57540), C21H26N7O14P2, charge -1, SMILES NC(=O)C1=CC=C[N+]([C@@H]2O[C@H](COP(=O)([O-])OP(=O)([O-])OC[C@H]3O[C@@H](N4C=NC5=C4N=CN=C5N)[C@H](O)[C@@H]3O)[C@@H](O)[C@H]2O)=C1
- H2O (WATER; mnx:WATER), H2O, charge 0, SMILES [H]O[H]

The same reaction in each source database:
- BiGG PCD12DS_LNA_HDE_sn1_c (Omega-6 desaturase (18:2(9Z,12Z)/16:1(9Z)) (PC sn-1)): 2 H2O H2O + 2 Nicotinamide adenine dinucleotide + 2 Ferrocytochrome b5 + Phosphatidylcholine(18:2(9Z,12Z)/16:1(9Z)) = 2 Nicotinamide adenine dinucleotide - reduced + O2 O2 + 2 Ferricytochrome b5 + Phosphatidylcholine(18:1(9Z)/16:1(9Z))
